Reaction: (5S,9S,10S)-drim-7-en-11-ol (MNXM5139) + [Reduced NADPH---hemoprotein reductase] (MNXM728239) + O2 (MNXM735438) = [Oxidized NADPH---hemoprotein reductase] (MNXM729103) + (5S,10S)-(9R)-7-drimene-11,12-diol (MNXM745665) + H2O (WATER)
Not balanced or not checked.

The same reaction in each source database:
- KEGG: (-)-Drimenol + [Reduced NADPH---hemoprotein reductase] + Oxygen <=> Drimendiol + [Oxidized NADPH---hemoprotein reductase] + H2O

Names: drimenol,[reduced NADPH---hemoprotein reductase]:oxygen oxidoreductase (drimendiol forming); drimenol monooxygenase
EC numbers: 1.14.14.72 (drimenol monooxygenase)
Source identifiers: KEGG R12010
MetaNetX MNXR163598
